Type: protein
Organism: Homo sapiens

Curated causal relations that act on it:
PSME3 (Proteasome activator complex subunit 3) destabilizes [this protein] by binding.
  Evidence (PMID 27511885): Here, the authors show that energy stress induces an AMPK-dependent phosphorylation of [this protein], which promotes its ubiquitin-independent degradation by REGγ, resulting in the down-regulation of rRNA transcription and cell survival. These results strongly suggest that the phosphorylation status of [this protein] at T153 plays a crucial role in determining its subcellular distribution, degradation and binding to REGγ.

PRMT6 (Protein arginine N-methyltransferase 6) down-regulates the activity of [this protein] by methylation at Arg388 (ILGGWFGrGCTKRTK).
  Evidence (PMID 30420520): Protein arginine methyltransferase 6 (PRMT6) directly interacts with and methylates [this protein] at R388 in vitro and in vivo R388 methylation suppresses the H3K18 deacetylase activity of [this protein] without modulating its subcellular localization.

AMPK (complex: PRKAB2, PRKAG1, PRKAA2, PRKAA1, PRKAG3, PRKAG2, PRKAB1) destabilizes [this protein] by phosphorylation at Thr153 (TLTHMSItRLHEQKL).
  Evidence (PMID 27511885): Here, the authors show that energy stress induces an AMPK-dependent phosphorylation of [this protein], which promotes its ubiquitin-independent degradation by REGγ, resulting in the down-regulation of rRNA transcription and cell survival. These results strongly suggest that the phosphorylation status of [this protein] at T153 plays a crucial role in determining its subcellular distribution, degradation and binding to REGγ.

PRKAA1 (5'-AMP-activated protein kinase catalytic subunit alpha-1) destabilizes [this protein] by phosphorylation at Thr153 (TLTHMSItRLHEQKL).
  Evidence (PMID 27511885): Here, the authors show that energy stress induces an AMPK-dependent phosphorylation of [this protein], which promotes its ubiquitin-independent degradation by REGγ, resulting in the down-regulation of rRNA transcription and cell survival. These results strongly suggest that the phosphorylation status of [this protein] at T153 plays a crucial role in determining its subcellular distribution, degradation and binding to REGγ.

Regulated entity: SIRT7
Identifier: Q9NRC8
Protein name: NAD-dependent protein deacetylase sirtuin-7